Thermodynamics of the reactions of sepiapterin reductase (EC 1.1.1.153), NIST TECRDB

7,8-dihydrobiopterin(aq) + NADP(aq) = sepiapterin(aq) + NADPH(aq)
  Katoh S.; Arch. Biochem. Biophys.; 146 202 (1971). Method: spectrophotometry. Buffer: potassium phosphate.
  - K' 0.043, T 298.15 K, pH 7.65, rating B
  - K' 0.13, T 298.15 K, pH 7.6, rating B
  - K' 0.021, T 298.15 K, pH 7.8, rating B
7,8-dihydrobiopterin(aq) + NADP(aq) = sepiapterin(aq) + NADPH(aq)
  Sueoka T.; Katoh S.; Biochim. Biophys. Acta; 717 265 (1982). Method: spectrophotometry. Buffer: potassium phosphate (0.02 mol dm-3).
  - K' 0.045, T 298.15 K, pH 8, rating B
7,8-dihydrobiopterin(aq) + NADP(aq) = sepiapterin(aq) + NADPH(aq)
  Katoh S.; Sueoka T.; Josai Shika Daigaku Kiyo; 12 173 (1983). Method: spectrophotometry. Buffer: potassium phosphate (0.020 mol dm-3).
  - K' 0.045, T 298.15 K, pH 7.88, rating B
  - K' 0.037, T 298.15 K, pH 7.93, rating B
  - K' 0.046, T 298.15 K, pH 8.02, rating B
  - K' 0.038, T 298.15 K, pH 8.06, rating B
  - K' 0.039, T 298.15 K, pH 7.95, rating B